Left side:
- nocardicin C [nocardicin C dizwitterion]: CHEBI:131948; formula C23H26N4O8, charge 0; SMILES [NH3+][C@H](CCOc1ccc([C@@H]([NH3+])C(=O)N[C@H]2CN([C@@H](C(=O)[O-])c3ccc(O)cc3)C2=O)cc1)C(=O)[O-]
- O2 [dioxygen]: CHEBI:15379; formula O2, charge 0; SMILES O=O
- H(+) [hydron]: CHEBI:15378; formula H, charge 1; SMILES [H+]
- 2 x reduced [2Fe-2S]-[ferredoxin]: GENERIC:10001; reactive part [2Fe-2S](1+) (CHEBI:33738)
Right side:
- 2'-N-hydroxynocardicin C [2'-N-hydroxynocardicin C(1−)]: CHEBI:231961; formula C23H25N4O9, charge -1; SMILES [NH3+][C@H](CCOc1ccc([C@@H](NO)C(=O)N[C@H]2CN([C@@H](C(=O)[O-])c3ccc(O)cc3)C2=O)cc1)C(=O)[O-]
- H2O [water]: CHEBI:15377; formula H2O, charge 0; SMILES O
- 2 x oxidized [2Fe-2S]-[ferredoxin]: GENERIC:10000; reactive part [2Fe-2S](2+) (CHEBI:33737)
Reaction SMILES (left to right): [NH3+][C@@H](C(=O)N[C@H]1CN([C@@H](C(=O)[O-])C2=CC=C(O)C=C2)C1=O)C1=CC=C(OCC[C@@H]([NH3+])C(=O)[O-])C=C1.S1[Fe]S[Fe+]1.S1[Fe]S[Fe+]1.O=O.[H+]>>[NH3+][C@H](CCOC1=CC=C([C@@H](NO)C(=O)N[C@H]2CN([C@@H](C(=O)[O-])C3=CC=C(O)C=C3)C2=O)C=C1)C(=O)[O-].S1[Fe+]S[Fe+]1.S1[Fe+]S[Fe+]1.[H]O[H]
Status: approved, chemically balanced.

Literature: PMID:15629944, PMID:12105888

These participants make up RHEA:82035: nocardicin C + 2 reduced [2Fe-2S]-[ferredoxin] + O2 + H(+) = 2'-N-hydroxynocardicin C + 2 oxidized [2Fe-2S]-[ferredoxin] + H2O
Cross-references: MetaCyc RXN-17840; KEGG R13423
Comment: RHEA:82035 part of RHEA:82031
